MNXR161303: Phospholipid: diacylglycerol acyltransferase (16:1(9Z)/20:5(5Z,8Z,11Z,14Z,17Z)/16:1(9Z))

Reaction: 1,2-Diacyl-sn-glycerol(16:1(9Z)/20:5(5Z,8Z,11Z,14Z,17Z)) + Phosphatidylethanolamine(18:1(9Z)/16:1(9Z)) = Triacylglycerol (16:1(9Z)/20:5(5Z,8Z,11Z,14Z,17Z)/16:1(9Z)) + 1-Oleoylglycerophosphoethanolamine (Delta 9)
Not balanced or not checked.
Compounds:
- 1,2-Diacyl-sn-glycerol(16:1(9Z)/20:5(5Z,8Z,11Z,14Z,17Z)) (MNXM1091529; biggM:12dgr1619Z205n3)
- Phosphatidylethanolamine(18:1(9Z)/16:1(9Z)) (MNXM1093877; biggM:pe1819Z1619Z)
- Triacylglycerol (16:1(9Z)/20:5(5Z,8Z,11Z,14Z,17Z)/16:1(9Z)) (MNXM1094203; biggM:tag1619Z205n31619Z)
- 1-Oleoylglycerophosphoethanolamine (Delta 9) (MNXM9584; biggM:peole_hs), C23H46NO7P, charge 0, SMILES CCCCCCCC/C=C/CCCCCCCC(=O)OCC(O)COP(=O)(O)OCCN

The same reaction in each source database:
- BiGG PLDAGAT_HDE_EPA_HDE_PE_13_c (Phospholipid: diacylglycerol acyltransferase (16:1(9Z)/20:5(5Z,8Z,11Z,14Z,17Z)/16:1(9Z))): 1-Acyl-sn-glycero-3-phosphoethanolamine (n-C18:1) + Triacylglycerol (16:1(9Z)/20:5(5Z,8Z,11Z,14Z,17Z)/16:1(9Z)) = 1,2-Diacyl-sn-glycerol(16:1(9Z)/20:5(5Z,8Z,11Z,14Z,17Z)) + Phosphatidylethanolamine(18:1(9Z)/16:1(9Z))
